MNXR196086: hydroxycinnamoyl-CoA:anthocyanidin 3,5-diglucoside 5-O-glucoside-6'''-O-hydroxycinnamoyltransferase

Reaction: Cyanidin 3-glucoside 5-caffeoylglucoside (MNXM1364617) + CoA (MNXM727276) = (E)-caffeoyl-CoA (MNXM1369521) + Cyanin (MNXM1371152)
Mass and charge balanced.
Compounds:
- Cyanidin 3-glucoside 5-caffeoylglucoside (MNXM1364617; seedM:cpd15088), C36H36O19, charge 0, SMILES O=C1C=C2OC(C3=CC=C(O)C(O)=C3)=C(O[C@@H]3O[C@H](CO)[C@@H](O)[C@H](O)[C@H]3O)C=C2C(O[C@@H]2O[C@H](COC(=O)/C=C/C3=CC=C(O)C(O)=C3)[C@@H](O)[C@H](O)[C@H]2O)=C1
- CoA (MNXM727276; chebi:57287), C21H32N7O16P3S, charge -4, SMILES CC(C)(COP(=O)([O-])OP(=O)([O-])OC[C@H]1O[C@@H](N2C=NC3=C2N=CN=C3N)[C@H](O)[C@@H]1OP(=O)([O-])[O-])[C@@H](O)C(=O)NCCC(=O)NCCS
- (E)-caffeoyl-CoA (MNXM1369521; chebi:87136), C30H38N7O19P3S, charge -4, SMILES CC(C)(COP(=O)([O-])OP(=O)([O-])OC[C@H]1O[C@@H](N2C=NC3=C2N=CN=C3N)[C@H](O)[C@@H]1OP(=O)([O-])[O-])[C@@H](O)C(=O)NCCC(=O)NCCSC(=O)/C=C/C1=CC=C(O)C(O)=C1
- Cyanin (MNXM1371152; seedM:cpd05546), C27H30O16, charge 0, SMILES O=C1C=C2OC(C3=CC=C(O)C(O)=C3)=C(O[C@@H]3O[C@H](CO)[C@@H](O)[C@H](O)[C@H]3O)C=C2C(O[C@@H]2O[C@H](CO)[C@@H](O)[C@H](O)[C@H]2O)=C1
EC numbers: 2.3.1.153 (anthocyanin 5-(6'''-hydroxycinnamoyltransferase))

The same reaction in each source database:
- ModelSEED rxn07721 (hydroxycinnamoyl-CoA:anthocyanidin 3,5-diglucoside 5-O-glucoside-6'''-O-hydroxycinnamoyltransferase; 5-O-glucoside-6'''-O-hydroxycinnamoyltransferase; R07931; hydroxycinnamoyl-CoA:anthocyanidin 3,5-diglucoside): Caffeoyl-CoA + Cyanin = CoA + Cyanidin 3-glucoside 5-caffeoylglucoside
